Reaction: G01977 + H2O <=> G13073 + D-Galactose
KEGG reaction R07807

[Equation]
G01977 + H2O <=> G13073 + D-Galactose

[Compounds]
- H2O (C00001, H2O)
- D-Galactose (C00124, C6H12O6)

[Pathways]
- Glycosaminoglycan degradation (map00531)
- Metabolic pathways (map01100)

[Modules]
- Keratan sulfate degradation (M00079)

[Enzymes]
- beta-galactosidase (EC 3.2.1.23)

[Orthologs]
- beta-galactosidase (GLB1, ELNR1, K12309): human GLB1; Arabidopsis BGAL17, BGAL2
